PTPRT (protein tyrosine phosphatase, receptor type, T)
Signalling relations curated in SPIKE. Organism: Homo sapiens.

Interacts with: PTPRN (Y2H) [PMID 16273344, 17145710]; PTPRT [PMID 15978577]; PTPRT [PMID 15978577]